The dUTPase Enzyme Is Essential in Mycobacterium smegmatis
The dUTPase Enzyme Is Essential in Mycobacterium smegmatis . Ildiko Pecsi, et al. PLoS One. 2012;7(5):e37461. PMC3360063, F1

Various enzymes present in this pathway are as follows: bifunctional deoxycytidine triphosphate deaminase/ deoxyuridine triphosphate nucleotidohydrolase (bifunctional dCTPdeaminase/ dUTPase), deoxyuridine 5′-triphosphate nucleotidohydrolase (dUTPase), nucleoside diphosphate kinase (Ndk), thymidylate kinase (dTMP kinase), thymidylate synthase (ThyA, ThyX) and ribonucleoside diphosphate reductase (Nrd). The dUTPase enzyme (underlined) converts dUTP (grey highlighted box) into dUMP (grey highlighted box) thereby provides input into dTTP synthesis and eliminates dUTP. An abnormally elevated dUTP/dTTP ratio will lead to uracil incorporation into DNA, as indicated by the dashed arrow. DNA synthesis is provided by several different polymerases (for simplicity no specific polymerases are named here).
